Intosalmi2015 - Th17 core network model (BioModels BIOMD0000001004)

Organism: Mus sp.
Publication: PMID 26578352
Annotated as: GO:0002250, GO:0072539, GO:0019221

a dynamic description for the core molecular mechanisms steering Th17 cell differentiation and use mathematical modeling to quantitatively predict the resulting molecular dynamics

Compartments: compartment (size 1)

Species
- IL6_ext: symbol IL6ext; initial 1; UniProt P08505 Il6; NCIT:C44280
- IL6_int: symbol IL6int; initial 0; UniProt P08505 Il6; NCIT:C25234
- STAT3_mRNA: symbol STAT3mRNA; initial 0.4576; UniProt P42227 Stat3; NCIT:C813
- STAT3_act: symbol STAT3prot_star; initial 0; UniProt P42227 Stat3; NCIT:C45329
- STAT3: symbol STAT3prot; initial 1; UniProt P42227 Stat3
- TGFb_ext: symbol TGFbext; initial 1; UniProt P04202 Tgfb1; NCIT:C44280
- TGFb_int: symbol TGFbint; initial 0; UniProt P04202 Tgfb1; NCIT:C25234
- RORgt_mRNA: symbol RORgtmRNA; initial 0.0026; UniProt P51450 Rorc; NCIT:C813
- FOXP3_act: symbol FOXP3prot_star; initial 1; UniProt Q99JB6 Foxp3; NCIT:C45329
- FOXP3_mRNA: symbol FOXP3mRNA; initial 0.145; UniProt Q99JB6 Foxp3; NCIT:C813

Reactions
1. IL6 conversion: IL6_ext => IL6_int
   rate = compartment * k1 * IL6ext
   with k1 = 0.0627
   GO:0031623
2. STAT3 basal expression: (nothing) => STAT3_mRNA
   rate = compartment * Constant_flux__irreversible(v)
   with v = 1.0222
3. STAT3 autoactivation: STAT3_act => STAT3_mRNA + STAT3_act
   rate = compartment * k1 * STAT3prot_star
   with k1 = 14.8148
4. STAT3 mRNA degradation: STAT3_mRNA => (nothing)
   rate = compartment * k1 * STAT3mRNA
   with k1 = 2.2047
5. STAT3 translation: STAT3_mRNA => STAT3_mRNA + STAT3
   rate = compartment * k1 * STAT3mRNA
   with k1 = 0.0846
6. STAT3 activation: STAT3 + IL6_int => STAT3_act + IL6_int
   rate = compartment * k1 * STAT3prot * IL6int
   with k1 = 16.3647
7. STAT3 protein degradation: STAT3 => (nothing)
   rate = compartment * k1 * STAT3prot
   with k1 = 0.0221
8. STAT3 phosphoprotein degradation: STAT3_act => (nothing)
   rate = compartment * k1 * STAT3prot_star
   with k1 = 2.7893
9. TGFb conversion: TGFb_ext => TGFb_int
   rate = compartment * k1 * TGFbext
   with k1 = 19.3743
   GO:0031623
10. RORgt inhibition by FOXP3: RORgt_mRNA + FOXP3_act => FOXP3_act
   rate = compartment * k1 * RORgtmRNA * FOXP3prot_star
   with k1 = 773.782
11. RORgt degradation: RORgt_mRNA => (nothing)
   rate = compartment * k1 * RORgtmRNA
   with k1 = 0.0479
12. FOXP3 basal expression: (nothing) => FOXP3_mRNA
   rate = compartment * Constant_flux__irreversible(v)
   with v = 0
13. FOXP3 activation by TGFb: TGFb_int => FOXP3_mRNA + TGFb_int
   rate = compartment * k1 * TGFbint
   with k1 = 0.0734
14. FOXP3 inhibition by STAT3: FOXP3_mRNA + STAT3_act => STAT3_act
   rate = compartment * k1 * FOXP3mRNA * STAT3prot_star
   with k1 = 7.4237
15. FOXP3 mRNA degradation: FOXP3_mRNA => (nothing)
   rate = compartment * k1 * FOXP3mRNA
   with k1 = 0.8092
16. FOXP3 translation/activation: FOXP3_mRNA => FOXP3_mRNA + FOXP3_act
   rate = compartment * k1 * FOXP3mRNA
   with k1 = 0.0053
17. FOXP3 protein degradation: FOXP3_act => (nothing)
   rate = compartment * k1 * FOXP3prot_star
   with k1 = 1.3205
18. RORgt activation by TGFb and STAT3: TGFb_int + STAT3_act => RORgt_mRNA + TGFb_int + STAT3_act
   rate = compartment * k1 * TGFbint * STAT3prot_star
   with k1 = 4.967

Functions
- Constant_flux__irreversible(v) = v